Reaction: 1 2 Diacylglycerol L major + 100 CDP-ethanolamine = Phosphatidylethanolamine + 100 CMP
Not balanced or not checked.

The same reaction in each source database:
- BiGG: CMP C9H12N3O8P + H+ + 0.01 Phosphatidylethanolamine C4040H7524N100O800P100 = CDPethanolamine C11H19N4O11P2 + 0.01 1 2 Diacylglycerol  L major  C3840H6924O500
- BiGG: CMP C9H12N3O8P + H+ + 0.01 Phosphatidylethanolamine C4040H7524N100O800P100 = 0.01 1 2 Diacylglycerol  L major  C3840H6924O500 + CDPethanolamine C11H19N4O11P2

Names: Ethanolaminephosphotransferase (L. major)

Source identifiers: BiGG ETHAPT_LM, BiGG ETHAPTm_LM
MetaNetX MNXR156230
